Metabolic reprogramming in cancer: mechanistic insights from Drosophila
Metabolic reprogramming in cancer: mechanistic insights from Drosophila. Kenneth Kin Lam Wong, et al. Dis Model Mech. 2021 Jul 1;14(7):dmm048934. PMC8277969, F3

Mechanistic links between diet and fly tumor progression. Fly tumor cells take advantages of the metabolic pathways, nutrient-sensing machinery and systemic regulation to progress in response to elevated circulating levels of glucose as well as insulin upon dietary changes. (A) Upon a high-sugar diet, elevated glucose levels promote the transformation of EGFR hyperplasia into neoplasia in a LDH-dependent manner. (B) Upon a high-sugar diet, elevated glucose levels promote Hipk tumorigenesis through the HBP/OGT axis. Activated Hipk promotes upregulation of Myc and subsequent glucose uptake, which further stimulates the HBP flux. (C) Upon a high-protein diet, elevated insulin levels enable scrib−/− clones to proliferate instead of being eliminated. Mechanistically, insulin activates InR/TOR signaling that drives protein synthesis and confers growth advantages over the neighboring wild-type cells. (D) Upon a high-sugar diet, elevated insulin levels activate two tightly linked signaling loops in the RasV12 csk−/− tumor model. This feedback circuitry drives metastasis-like behaviors cell autonomously and causes wasting phenotypes in distant organs, such as skeletal muscle. Bnl, branchless; FGF, fibroblast growth factor; GLUT1, glucose transporter 1; HBP, hexosamine biosynthetic pathway; InR, insulin receptor; OGT, O-GlcNAc transferase; Path, pathetic (SLC36 in mammals); SIK, salt-inducible kinase; TOR, target of rapamycin.

Possible Homo sapiens genes, matched automatically to the figure's text: EGFR, OGT, MYC, SCRIB, WG, CSK
